Organism: Homo sapiens
Category: Metabolic

Summary:
Metabolites of Telotristat ethyl are predicted with biotransformer.

Proteins:
Cytochrome P450 3A4 (CYP3A4, P08684)

Compounds and other labels in the diagram:
Liver

References:
PMID 35536252, PMID 11181494, PMID 3460094, PMID 3267210

Pathway: Telotristat ethyl Predicted Metabolism Pathway (SMP0174558, PW176233)